EC 1.1.1.143: sequoyitol dehydrogenase (BRENDA)
Reaction: 5-O-methyl-myo-inositol + NAD+ = 2D-5-O-methyl-2,3,5/4,6-pentahydroxycyclohexanone + NADH + H+
Class: Oxidoreductases > Acting on the CH-OH group of donors > With NAD+ or NADP+ as acceptor
Synonyms: D-pinitol dehydrogenase, sequoylitol dehydrogenase
MetaCyc pathways: pinitol biosynthesis II

Ruis, H.; Hoffmann-Ostendorf, O. Enzymic epimerization of sequoyitol to D-pinitol in Trifolium incarnatum (1969), Eur. J. Biochem., 7, 442-448.
Organisms: Trifolium incarnatum
Natural substrates and products: 5-O-methyl-myo-inositol + NAD+ <=> 5D-5-O-methyl-2,3,5/4,6-pentahydroxycyclohexanone + NADH (B-specificity)
Substrates and products: 2,4,6/3,5-pentahydroxycyclohexanone + NADH -> ? + NAD+; DL-2,3,4,6/5-pentahydroxycyclohexanone + NADH -> ? + NAD+ (low activity)
Cofactors: NADH
Activators (+): DTT (5fold activation); GSH (5fold activation); L-cysteine (5fold activation at 1.3 mM)
Inhibitors (-): iodoacetate (85% inhibition at 1 mM); p-chloromercuribenzoate (complete inhibition at 1 mM); Phenylmercurinitrate (complete inhibition at 1 mM)
Source tissue: plant (prior to the formation of flowers)
Molecular weight: 34000 Da (gel filtration)
pH optimum: 5-9
Stability: very unstable
Purification: partial